IL-11 receptor-IL-11 complex
Organism: Mammalia
Source: CORUM 5.0

Subunits:
- IL11
- IL11RA
- IL6ST